Organism: Plasmodium falciparum 3D7
Source: Malaria Parasite Metabolic Pathways (MPMP)

Roles in the map and the genes that fill them:
- iTPT: PF3D7_0530200 (phosphoenolpyruvate/phosphate translocator, PPT)
- oTPT: PF3D7_0508300 (triose phosphate transporter, TPT)
- PDH (EC 1.2.4.1): PF3D7_1446400 (pyruvate dehydrogenase E1 component subunit beta)
- PyrKII (EC 2.7.1.40): PF3D7_1037100 (pyruvate kinase 2, pyrkii)
- TPI (EC 5.3.1.1): PF3D7_1439900 (triosephosphate isomerase)

Pathway name: Roles of carbon metabolism proteins in the apicoplast

Category: Physiology > Apicoplast functions
